EC 4.2.3.133: alpha-copaene synthase

Class: Lyases (EC 4.-.-.-) > Carbon-oxygen lyases (EC 4.2.-.-) > Acting on phosphates (EC 4.2.3.-)
Reaction catalysed:
- (2E,6E)-farnesyl diphosphate = alpha-copaene + diphosphate
Rhea reactions: (2E,6E)-farnesyl diphosphate = alpha-copaene + diphosphate (RHEA:33991)
Comments:
- Isolated from Helianthus annuus (sunflower).
- The enzyme also produces beta-caryophyllene, delta-cadinene and traces of other sesquiterpenoids.
- See EC 4.2.3.13 and EC 4.2.3.57.
Cofactors recorded on its proteins: Mg(2+) (11), Mn(2+) (5)
Pathways recorded on its proteins:
- Secondary metabolite biosynthesis; terpenoid biosynthesis (7)

Swiss-Prot proteins (11 in 8 organisms):
- Arabidopsis thaliana (Mouse-ear cress): TPS21 (Q84UU4)
- Eleutherococcus trifoliatus (Climbing ginseng) (Zanthoxylum trifoliatum): COP (H9L9E5)
- Helianthus annuus (Common sunflower): CS (Q4U3F6)
- Phyla dulcis (Aztec sweet herb) (Lippia dulcis): J7LP58
- Piper nigrum (Black pepper): TPS3 (A0A2R4QKX7)
- Postia placenta (strain ATCC 44394 / Madison 698-R) (Brown rot fungus) (Poria monticola): STS-10 (B8PD44), STS-01 (A0A348B779), STS-02 (A0A348B780)
- Ricinus communis (Castor bean): TPS1 (B9S9Z3)
- Zea mays (Maize): TPS10 (Q2NM15), TPS8 (Q29VN3)
